PKM: pathway-derived functional interactions
Reactome functional interaction network. Organism: Homo sapiens.

- PKM inhibits (-) [inhibition] PKLR.
- PKM is acted on by [catalysis] ARMC8, GID4, GID8, MAEA, MKLN1, RANBP9, RMND5A, RMND5B, WDR26.
- PKM is acted on by [expression control] BATF, FOS, GATA2, NFKB1, SMARCA4, TAF1, TCF12, TFAP2A, TFAP2C.
- PKM is functionally linked, without direction, to [shared input] RPS27A, UBA52, UBB, UBC.